Reaction: S-adenosyl-L-homocysteine + H(+) + questin = emodin + S-adenosyl-L-methionine
Mass and charge balanced.
Compounds:
- S-adenosyl-L-homocysteine (MNXM1102167; chebi:57856), C14H20N6O5S, charge 0, SMILES NC1=NC=NC2=C1N=CN2[C@@H]1O[C@H](CSCC[C@H]([NH3+])C(=O)[O-])[C@@H](O)[C@H]1O
- H(+) (MNXM1; mnx:PROTON), H, charge 1, SMILES [H+]
- questin (MNXM4094; chebi:57676), C16H11O5, charge -1, SMILES COC1=CC([O-])=CC2=C1C(=O)C1=C(O)C=C(C)C=C1C2=O
- emodin (MNXM11485; chebi:77659), C15H9O5, charge -1, SMILES CC1=CC2=C(C(=O)C3=C(C=C([O-])C=C3O)C2=O)C(O)=C1
- S-adenosyl-L-methionine (MNXM1363767; chebi:59789), C15H23N6O5S, charge 1, SMILES C[S+](CC[C@H]([NH3+])C(=O)[O-])C[C@H]1O[C@@H](N2C=NC3=C2N=CN=C3N)[C@H](O)[C@@H]1O

The same reaction in each source database:
- KEGG: S-Adenosyl-L-methionine + Emodin <=> S-Adenosyl-L-homocysteine + Questin
- MetaCyc: S-adenosyl-L-methionine + emodin => questin + S-adenosyl-L-homocysteine + H+
- Rhea: emodin + S-adenosyl-L-methionine = questin + S-adenosyl-L-homocysteine + H(+)
- ModelSEED: S-Adenosyl-L-methionine + Emodin = S-Adenosyl-homocysteine + H+ + Questin

Names: S-adenosyl-L-methionine:emodin 8-O-methyltransferase; emodin O-methyltransferase
EC numbers: 2.1.1.283 (emodin O-methyltransferase)
Source identifiers: KEGG R10472, MetaCyc RXN-13550, Rhea 36643, ModelSEED rxn40265
MetaNetX MNXR196372
